MNXR157256: Fatty acid CoA ligase pentanoate

Reaction: diphosphate (MNXM11) + AMP (MNXM728294) + Pentanoyl-CoA (MNXM733470) = pentanoate (MNXM3382) + ATP (MNXM3) + CoA (MNXM727276)
Not balanced or not checked.
Compounds:
- diphosphate (MNXM11; chebi:33019), HO7P2, charge -3, SMILES [H]OP(=O)([O-])OP(=O)([O-])[O-]
- AMP (MNXM728294; chebi:456215), C10H12N5O7P, charge -2, SMILES NC1=NC=NC2=C1N=CN2[C@@H]1O[C@H](COP(=O)([O-])[O-])[C@@H](O)[C@H]1O
- Pentanoyl-CoA (MNXM733470; biggM:ptcoa)
- pentanoate (MNXM3382; chebi:31011), C5H9O2, charge -1, SMILES CCCCC(=O)[O-]
- ATP (MNXM3; chebi:30616), C10H12N5O13P3, charge -4, SMILES NC1=NC=NC2=C1N=CN2[C@@H]1O[C@H](COP(=O)([O-])OP(=O)([O-])OP(=O)([O-])[O-])[C@@H](O)[C@H]1O
- CoA (MNXM727276; chebi:57287), C21H32N7O16P3S, charge -4, SMILES CC(C)(COP(=O)([O-])OP(=O)([O-])OC[C@H]1O[C@@H](N2C=NC3=C2N=CN=C3N)[C@H](O)[C@@H]1OP(=O)([O-])[O-])[C@@H](O)C(=O)NCCC(=O)NCCS

The same reaction in each source database:
- BiGG FACOAL50i (Fatty acid CoA ligase pentanoate): AMP C10H12N5O7P + Diphosphate + Pentanoyl-CoA = ATP C10H12N5O13P3 + Coenzyme A + Pentanoate
